Electron transport from NADPH to Ferredoxin

Organism: Homo sapiens
Source: Reactome R-HSA-2395516; GO: ferredoxin metabolic process (GO:0006124)

NADPH, ferredoxin reductase (FDXR, Adrenodoxin reductase), and ferredoxins (FDX1, FDX1L) comprise a short electron transport chain that provides electrons for biosynthesis of iron-sulfur clusters and steroid hormones (Sheftel et al. 2010, Shi et al. 2012, reviewed in Grinberg et al. 2000, Lambeth et al. 1982).
References, PMID: 10899784, 20547883, 22101253, 7050653

Parent pathway: Mitochondrial iron-sulfur cluster biogenesis

Steps in order:

Step 1: NADPH transfers electrons to FDXR
NADPH + FDXR:FAD + H+ => FDXR:FADH2 + NADP+
Compartment: mitochondrial matrix
Enzyme or catalyst: FDXR, ferredoxin-NADP+ reductase activity (EC 1.18.1.2)
Two electrons and one proton are transferred from NADPH to the FAD moiety of ferredoxin reductase. A proton from the medium is also taken up by ferredoxin reductase.
Where:
  FDXR:FAD = complex of FDXR, FAD
  FDXR:FADH2 = complex of FDXR, FADH2
References, PMID: 1567230
Next: step 2

Step 2: FDXR transfers electrons to FDX1,2 (FDX1L)
FDXR:FADH2 + 2 Oxidized Ferredoxin => 2 Reduced Ferredoxin + FDXR:FAD + 2 H+
Compartment: mitochondrial matrix
Enzyme or catalyst: FDXR, ferredoxin-NADP+ reductase activity (EC 1.18.1.2)
Two electrons are transferred from reduced ferredoxin reductase (FDXR, adrenodoxin reductase) to two ferredoxin-1 or ferredoxin-1L (FDX1, FDX1L) molecules, each of which binds one electron. Two protons are released during the reaction.
Where:
  Oxidized Ferredoxin = any of FDX1 (ox.), FDX2 (oxidized)
  FDX1 (ox.) = complex of (2Fe-2S)2+, FDX1
  (2Fe-2S)2+ = di-mu-sulfido-diiron(2+)
  FDX2 (oxidized) = complex of (2Fe-2S)2+, FDX2
  Reduced Ferredoxin = any of FDX1 (red.), FDX2 (reduced)
  FDX1 (red.) = complex of FDX1, (2Fe-2S)(1+)
  (2Fe-2S)(1+) = di-mu-sulfido-diiron(1+)
  FDX2 (reduced) = complex of (2Fe-2S)(1+), FDX2
References, PMID: 20547883, 22101253
Leads on, in another pathway, to: FXN:NFS1:ISD11:ISCU assembles 2Fe-2S iron-sulfur cluster (in Mitochondrial iron-sulfur cluster biogenesis)

Participating genes (3): FDX1, FDX2, FDXR